# CodY regulon

Organism: Bacillus subtilis subsp. subtilis str. 168
Source: CollecTF

Repressed targets (3):
- ilvE (BSU02390), isoleucine-valine aminotransferase / aromatic amino acid aminotransferase: site AATATTCTGAAATTT at NC_000964.3:258898-258912, Beta-gal reporter assay, DNAse footprinting, EMSA, Site directed mutagenesis, PMID 21699902; site AAAAGACTGAATATT at NC_000964.3:258969-258983, Beta-gal reporter assay, DNAse footprinting, EMSA, Site directed mutagenesis, PMID 21699902; site AATATTTAAACAATT at NC_000964.3:258978-258992, Beta-gal reporter assay, DNAse footprinting, EMSA, Site directed mutagenesis, PMID 21699902; site AATTATGTGAAAGGT at NC_000964.3:258989-259003, Beta-gal reporter assay, DNAse footprinting, EMSA, Site directed mutagenesis, PMID 21699902
- ylmA (BSU15340), putative ABC transporter (ATP-binding protein): site AGTTTTATGAAAATT at NC_000964.3:1606508-1606522, Beta-gal reporter assay, DNAse footprinting, Site directed mutagenesis, Visual sequence inspection, PMID 18083814
- frlB (BSU32610), fructosamine-6-P deglycase: site AAATTTCAGAAAATA at NC_000964.3:3352182-3352196, Beta-gal reporter assay, DNAse footprinting, Site directed mutagenesis, Visual sequence inspection, PMID 18083814

Regulator gene: P39779, transcriptional regulator, GTP and BCAA-dependent
